Ddrgk1 (MGI:MGI:1924256)
GO-CAM causal activity model. Organism: Mus musculus.

Other statements:
- Ddrgk1 (located in endoplasmic reticulum membrane) [sequence orthology: GO_REF:0000008]